EC 4.2.1.54: lactoyl-CoA dehydratase

Reaction catalysed:
- (R)-lactoyl-CoA = acryloyl-CoA + H2O
Comments:
- A bacterial enzyme that is involved in propanoate fermentation (also known as the acrylate pathway).
Class: Lyases (EC 4.-.-.-) > Carbon-oxygen lyases (EC 4.2.-.-) > Hydro-lyases (EC 4.2.1.-)
Rhea reactions: (R)-lactoyl-CoA = acryloyl-CoA + H2O (RHEA:34691)
Cofactors recorded on its proteins: [4Fe-4S] cluster (2), FMN (2), riboflavin (2), Mg(2+) (2)

Swiss-Prot proteins (2 in 1 organisms):
- Anaerotignum propionicum (Clostridium propionicum): lcdA (G3KIM4), lcdB (G3KIM3)
